MNXR112983: 2-imino-3-(7-chloroindol-3-yl)propanoate ammonia-lyase (dichlorochromopyrrolate-forming)

Reaction: 2 H(+) + 2 dichlorochromopyrrolate + 2 NH4(+) + 2 H2O = 4 3-(7-chloroindol-3-yl)-2-iminopropanoate + O2
Mass and charge balanced.
Compounds:
- H(+) (MNXM1; mnx:PROTON), H, charge 1, SMILES [H+]
- dichlorochromopyrrolate (MNXM3261; chebi:59198), C22H11Cl2N3O4, charge -2, SMILES O=C([O-])C1=C(C2=CNC3=C2C=CC=C3Cl)C(C2=CNC3=C2C=CC=C3Cl)=C(C(=O)[O-])N1
- NH4(+) (MNXM729302; chebi:28938), H4N, charge 1, SMILES [H][N+]([H])([H])[H]
- H2O (WATER; mnx:WATER), H2O, charge 0, SMILES [H]O[H]
- 3-(7-chloroindol-3-yl)-2-iminopropanoate (MNXM734557; chebi:59194), C11H9ClN2O2, charge 0, SMILES [NH2+]=C(CC1=CNC2=C1C=CC=C2Cl)C(=O)[O-]
- O2 (MNXM735438; chebi:15379), O2, charge 0, SMILES O=O
EC numbers: 1.21.3.9 (Transferred entry: 1.21.98.2); 1.21.98.2 (dichlorochromopyrrolate synthase); 4.3.1.26 (Transferred entry: 1.21.98.2)

The same reaction in each source database:
- KEGG R09566 (2-imino-3-(7-chloroindol-3-yl)propanoate ammonia-lyase (dichlorochromopyrrolate-forming); 2-imino-3-(7-chloroindol-3-yl)propanoate:oxygen oxidoreductase (dichlorochromopyrrolate-forming)): 4 2-Imino-3-(7-chloroindol-3-yl)propanoate + Oxygen <=> 2 3,4-Bis(7-chloroindol-3-yl)pyrrole-2,5-dicarboxylate + 2 Ammonia + 2 H2O
- ModelSEED rxn16410 (2-imino-3-(7-chloroindol-3-yl)propanoate ammonia-lyase (dichlorochromopyrrolate-forming); 2-imino-3-(7-chloroindol-3-yl)propanoate:oxygen oxidoreductase (dichlorochromopyrrolate-forming); R09566): O2 + 4 2-Imino-3-(7-chloroindol-3-yl)propanoate = 2 H2O + 2 NH3 + 2 H+ + 2 3,4-Bis(7-chloroindol-3-yl)pyrrole-2,5-dicarboxylate
